Relations of Homo sapiens SERPINA7 in Comparative Toxicogenomics Database, through Pathway Commons
Pathway Commons computed the links between genes from records about chemicals. Many just mean that two genes share a chemical or a treatment in the cited papers.

SERPINA7 has its expression controlled by TP53 [PMID 15016801].
SERPINA7 has its state changed by ATOX1 [PMID 23896426, 32278528]; ATP7A [PMID 11350187, 14985339, 15467011, 15923132, 21336677, 23345593 and 5 more]; ATP7B [PMID 16549536, 23896426, 24368744, 24522273, 32278528]; CLDN3 [PMID 23053666, 23896426]; CLDN4 [PMID 23053666, 23896426]; CYP2B6 [PMID 20804816, 23249762]; DIO1 [PMID 16131326, 16478101, 16935842, 17105838, 20804816, 21517007 and 3 more]; DIO2 [PMID 20804816, 21517007, 23397585, 26004626]; DIO3 [PMID 20804816, 21517007, 23397585]; GH1 [PMID 16478101, 17311540, 17324600, 20804816, 21517007, 27528273]; MTHFR [PMID 23896426, 24583748]; SCO1 [PMID 21563821, 23896426]; SCO2 [PMID 21563821, 23345593, 23896426]; SELENBP1 [PMID 23720494, 23896426]; SLC31A1 [PMID 23896426, 25594011, 32278528]; SLC31A2 [PMID 23896426, 24522273]; SLC8A1 [PMID 10329968, 23896426]; SLCO1B1 [PMID 20176623, 20804816]; SLCO1B3 [PMID 20176623, 20804816]; SLCO2B1 [PMID 20176623, 20804816]; SMIM1 [PMID 23720494, 23896426].
SERPINA7 is affected by 17alpha-ethynylestradiol [PMID 16982228]; 17beta-estradiol [PMID 20106945]; 2,2',3,4,4',5',6-Heptabromodiphenyl ether [PMID 31454572]; 2,2',4,4',5,6'-Hexabromodiphenyl ether; 2,2',4,4'-Tetrabromodiphenyl ether; 2,3',4,4',5-Pentachlorobiphenyl [PMID 19750101]; 2,3,7,8-tetrachlorodibenzodioxine [PMID 11489354, 16984957, 18178546, 18796159, 20106945, 20959002 and 5 more]; 3,3',5,5'-tetrabromobisphenol A [PMID 16478101]; 3,3',5-triiodo-L-thyronine; 3,5-dichlorobiphenyl [PMID 16478101]; 4-bromophenyl 2,4-dibromophenyl ether; 5-fluorouracil; Copper; PCB138 [PMID 19750101]; Tetrachlorobisphenol A [PMID 16478101]; Thyroxine; aflatoxin B1 [PMID 20106945, 27153756]; azathioprine [PMID 22623647]; belinostat [PMID 27188386]; benzo[a]pyrene [PMID 19737606, 20106945, 21632981, 21715664, 22316170, 32417428]; beta-hexachlorocyclohexane [PMID 19750101]; beta-naphthoflavone [PMID 19737606, 22234961]; bisphenol A [PMID 16478101, 30903817, 31601247]; copper(II) sulfate [PMID 19549813]; cyclosporin A [PMID 20106945, 21632981, 25562108, 27989131].
SERPINA7 is affected by decabromodiphenyl ether [PMID 31454572]; dicrotophos [PMID 28302478]; entinostat [PMID 27188386]; flame retardant [PMID 31454572]; hexachlorobenzene [PMID 19750101]; nickel atom; norgestimate [PMID 16982228]; paracetamol [PMID 29067470]; pentachlorophenol [PMID 19750101]; perfluorononanoic acid [PMID 32588087]; perfluorooctane-1-sulfonic acid [PMID 19750101, 32588087]; phenobarbital [PMID 19159669]; polychlorobiphenyl [PMID 19750101]; quercetin [PMID 21632981]; quinolin-8-ol [PMID 21632981]; sodium arsenite [PMID 29301061, 29361514]; tamoxifen [PMID 3207604]; tris(2-butoxyethyl) phosphate [PMID 29024780]; urethane [PMID 28818685]; valproic acid [PMID 29154799].